YvbF/YvaV regulon
Bacillus licheniformis DSM 13, RegPrecise 3

Biological process: Osmotic stress response
Regulator family: MarR
Regulator locus tag: BLi03652
Regulog: YvbF/YvaV - Bacillales
Regulator type: Transcription factor
Regulation mode: repressor
Size: 5 genes in 2 operons
Method: comparative genomics reconstruction; positions are relative to the first gene's start codon

Regulated operons:
- opuCA-opuCB-opuCC-opuCD. Site: TAAACTTTTTATTTTACAAAGTGTA at -79 (score 7.5). Genes: opuCA (BLi03651): Osmotically activated L-carnitine/crotonobetaine/gamma-butyrobetaine/choline-O-sulphate/ectoine/choline ABC transporter, ATP-binding protein OpuCA; opuCB (BLi03650): Osmotically activated L-carnitine/crotonobetaine/gamma-butyrobetaine/choline-O-sulphate/ectoine/choline ABC transporter, permease protein OpuCB; opuCC (BLi03649): Osmotically activated L-carnitine/crotonobetaine/gamma-butyrobetaine/choline-O-sulphate/ectoine/choline ABC transporter, substrate-binding protein; opuCD (BLi03648): Osmotically activated L-carnitine/crotonobetaine/gamma-butyrobetaine/choline-O-sulphate/ectoine/choline ABC transporter, permease protein OpuCD.
- yvaV. Site: TACACTTTGTAAAATAAAAAGTTTA at -203 (score 7.5). Genes: yvaV (BLi03652): Transcriptional regulator of choline transport, MarR family.
